EC 1.5.5.1: electron-transferring-flavoprotein dehydrogenase (BRENDA) (part 1 of 3)
Reaction: reduced electron-transferring flavoprotein + ubiquinone = electron-transferring flavoprotein + ubiquinol
Class: Oxidoreductases > Acting on the CH-NH group of donors > With a quinone or similar compound as acceptor
Synonyms: BCAL1468, BCAS0609, electron flavoprotein reductase, electron transfer flavoprotein, electron transfer flavoprotein dehydrogenase, electron transfer flavoprotein Q oxidoreductase, electron transfer flavoprotein ubiquinone oxidoreductase, electron transfer flavoprotein-ubiquinone oxidoreductase, electron transfer flavoprotein: ubiquinone oxidoreductase, electron transfer flavoprotein:ubiquinone oxidoreductase, electron-transfer flavoprotein-2,3-dimethoxy-5-methyl-1,4-benzoquinone oxidoreductase, electron-transfer flavoprotein-ubiquinone oxidoreductase, electron-transfer flavoprotein:ubiquinone oxidoreductase, electron-transferring flavoprotein dehydrogenase, Electron-transferring-flavoprotein dehydrogenase, ETF dehydrogenase, ETF-QO, ETF-ubiquinone oxidoreductase, ETF:QO, ETF:quinone oxidoreductase, ETF:ubiquinone oxidoreductase, EtfA2, ETFDH, ETFDH1, ETFDH2, ETFQO, let-721
BRENDA pathways: oxidative phosphorylation

Protein in Homo sapiens: studied in [Goodman 1994, Beard 1995, Dwyer 1999, Simkovic 2002, Simkovic 2004, Gempel 2007, Fielding 2008, Rodrigues 2012, Swanson 2011]; gene is located to chromosome 4q33, deficiency of the enzyme causes glutaric acidemia type II [Spector 1999]; ETFDH (Q16134) (ETF-QO; patients suffering glutaric acidemia type II due to a mutational defect in the ETF:QO gene) [Goodman 2002]; ETFDH (Q16134) [Liu 2016, Malecki 2016, Shioya 2014, Fuhrmann 2019]
Natural substrates and products in Homo sapiens: reduced electron-transferring-flavoprotein + ubiquinone -> electron-transferring-flavoprotein + ubiquinol (ETF is the intermediate electron carrier between dehydrogenases and the enzyme, enzyme mediates between eleven mitochondrial proteins and the ubiquinone pool) [Simkovic 2004]; additional information; comment, then products: enzyme deficiency leads to glutaric acidemia type II (not stated) [Goodman 2002]; reduced electron-transferring flavoprotein + ubiquinone -> electron-transferring flavoprotein + ubiquinol (via FAD) [Swanson 2011]; reduced electron-transferring flavoprotein + ubiquinone -> electron-transferring flavoprotein + ubiquinol [Liu 2016, Malecki 2016]
Substrates and products in Homo sapiens: reduced electron-transferring flavoprotein-4'-deoxy-FAD + ubiquinone-1 -> electron-transferring flavoprotein-4'-deoxy-FAD + ubiquinol-1 (0.07% of turnover with native electron-transferring flavoprotein) [Dwyer 1999]; reduced electron-transferring flavoprotein + 2,3-dimethoxy-5-methyl-6-(3-methylbut-2-en)-1,4-benzoquinone -> electron-transferring flavoprotein + 2,3-dimethoxy-5-methyl-6-(3-methylbut-2-en)-1,4-benzoquinol [Simkovic 2002]; reduced electron-transferring flavoprotein + decylubiquinone -> electron-transferring flavoprotein + decylubiquinol [Simkovic 2002]; reduced electron-transferring flavoprotein + ubiquinone-2 -> electron-transferring flavoprotein + ubiquinol-2 [Simkovic 2002, Gempel 2007, Fielding 2008]; reduced electron-transferring flavoprotein + ubiquinone-4 -> electron-transferring flavoprotein + ubiquinol-4 [Simkovic 2002]; semiquinone electron transferring flavoprotein + ubiquinone Q1 <=> electron-transferring flavoprotein + hydroquinone electron transferring flavoprotein + ubiquinol Q1 [Simkovic 2002]; semiquinone electron-transferring flavoprotein + ubiquinone Q1 <=> electron-transferring flavoprotein + hydroquinone electron-transferring flavoprotein + ubiquinol Q1 [Simkovic 2002]; specificity for different ubiquinone derivatives, overview [Simkovic 2004]; reduced electron-transferring-flavoprotein + 2,5-dibromo-3-methyl-6-isopropyl-4-benzoquinone -> electron-transferring-flavoprotein + 2,5-dibromo-3-methyl-6-isopropyl-4-benzoquinol [Simkovic 2004]; reduced electron-transferring-flavoprotein + 6-bis(isoprenyl)ubiquinone -> electron-transferring-flavoprotein + 6-bis(isoprenyl)ubiquinol (optimal ubiquinone derivative) [Simkovic 2004]; reduced electron-transferring-flavoprotein + 6-isoprenylubiquinone -> electron-transferring-flavoprotein + 6-isoprenylubiquinol [Simkovic 2004]; reduced electron-transferring-flavoprotein + bromodecylubiquinone -> electron-transferring-flavoprotein + bromodecylubiquinol [Simkovic 2004]; reduced electron-transferring-flavoprotein + decylubiquinone -> electron-transferring-flavoprotein + decylubiquinol [Simkovic 2004]; reduced electron-transferring-flavoprotein + duroquinone -> electron-transferring-flavoprotein + duroquinol [Simkovic 2004]; reduced electron-transferring-flavoprotein + heptylubiquinone -> electron-transferring-flavoprotein + heptylubiquinol [Simkovic 2004]; reduced electron-transferring-flavoprotein + hydroxydecylubiquinone -> electron-transferring-flavoprotein + hydroxydecylubiquinol [Simkovic 2004]
Substrates and products in Homo sapiens: reduced electron-transferring-flavoprotein + menadione -> electron-transferring-flavoprotein + menadiol [Simkovic 2004]; reduced electron-transferring-flavoprotein + nonylubiquinone -> electron-transferring-flavoprotein + nonylubiquinol [Simkovic 2004]; reduced electron-transferring-flavoprotein + pentadecylubiquinone -> electron-transferring-flavoprotein + pentadecylubiquinol [Simkovic 2004]; reduced electron-transferring-flavoprotein + tridecylubiquinone -> electron-transferring-flavoprotein + tridecylubiquinol [Simkovic 2004]; reduced electron-transferring-flavoprotein + ubiquinone -> electron-transferring-flavoprotein + ubiquinol (ubiquinone is 2,3-dimethoxy-5-methyl-1,4-benzoquinone) [Simkovic 2004]; enzyme deficiency leads to glutaric acidemia type II; products: (not stated) [Goodman 2002]; the electron-transferring flavoprotein beta-D128N mutation occurs in a beta-turn located near the AMP binding site, a region that is involved in intersubunit contacts and establishes outer-sphere interactions with the FAD cofactor, namely at the level of the isoalloxazine moiety. Namely ETF b-D128N and ETF b-R191C,would have an impacton reactive oxygen species generation.The ETF variants show about 70% decreased activity in comparison with the wild-type protein, and establish a rationale for their functional defects [Rodrigues 2012]; reduced electron-transferring flavoprotein + ubiquinone <=> electron-transferring flavoprotein + ubiquinol (electron transfer via flavin cofactor) [Rodrigues 2012]; the recombinant human enzyme is able to transfer electrons from the ETF protein from Agrobacterium tumefaciens strain C58 to 2,6-dichloroindophenol or coenzyme Q1 in an in vitro system [Malecki 2016]; reduced electron-transferring flavoprotein + 2,6-dichloroindophenol -> electron-transferring flavoprotein + reduced 2,6-dichloroindophenol [Malecki 2016]; reduced electron-transferring flavoprotein + coenzyme Q1 -> electron-transferring flavoprotein + reduced coenzyme Q1 [Malecki 2016]
Cofactors in Homo sapiens: FAD [Simkovic 2004, Gempel 2007, Malecki 2016]; FAD (contains one equivalent of FAD) [Fielding 2008]; FAD (bound by the C-terminal region of the alpha-subunit (domain II) of electron transfer flavoprotein) [Swanson 2011]; ubiquinone [Liu 2016, Malecki 2016]; [4Fe-4S]-center [Malecki 2016]
Metals and ions in Homo sapiens: Fe2+ (enzyme contains iron-sulfur clusters) [Simkovic 2004]; 4Fe-4S centre (contains a single [4Fe-4S]2+,1+ cluster) [Fielding 2008]
Inhibitors (-) in Homo sapiens: p-chloromercuribenzoate (complete inhibition of ubiquinone reductase activity, 70% inhibition of disproportion activity) [Goodman 1994]; 2-(3-methylpentyl)-4,6-dinitrophenol (noncompetitive) [Simkovic 2004]; 2-n-heptyl-4-hydroxyquinoline N-oxide [Simkovic 2004]; inhibition mechanism [Simkovic 2004]; Pentachlorophenol (noncompetitive) [Simkovic 2004]
Ki in Homo sapiens: 0.0046 mM for 2-(3-methylpentyl)-4,6-dinitrophenol (recombinant enzyme, pH 7.4, 25°C) [Simkovic 2004]; 0.0077 mM for Pentachlorophenol (recombinant enzyme, pH 7.4, 25°C) [Simkovic 2004]
KM in Homo sapiens: 0.0058 mM for electron-transferring flavoprotein (disproportionation of semiquinone electron-transferring flavoprotein) [Dwyer 1999]; 0.0113 mM for electron-transferring flavoprotein (ubiquinone-1 reduction) [Dwyer 1999]; 0.00013 mM for electron-transferring flavoprotein [Simkovic 2002]; 0.0049 mM for ubiquinone-2 [Simkovic 2002]; 0.0081 mM for ubiquinone-1 [Simkovic 2002]; 0.0084 mM for decylubiquinone [Simkovic 2002]; 0.0148 mM for ubiquinone-4 [Simkovic 2002]; 0.0154 mM for semiquinone electron-transferring flavoprotein [Simkovic 2002]; substrate binding and steady-state reaction kinetics [Simkovic 2004]; 0.0023 mM for pentadecylubiquinone (recombinant enzyme, pH 7.4, 25°C) [Simkovic 2004]; 0.0069 mM for 6-bis(isoprenyl)ubiquinone (recombinant enzyme, pH 7.4, 25°C) [Simkovic 2004]; 0.0073 mM for nonylubiquinone (recombinant enzyme, pH 7.4, 25°C) [Simkovic 2004]; 0.0079 mM for decylubiquinone (recombinant enzyme, pH 7.4, 25°C) [Simkovic 2004]; 0.0082 mM for heptylubiquinone (recombinant enzyme, pH 7.4, 25°C) [Simkovic 2004]; 0.0089 mM for bromodecylubiquinone (recombinant enzyme, pH 7.4, 25°C) [Simkovic 2004]; 0.0095 mM for 6-isoprenylubiquinone (recombinant enzyme, pH 7.4, 25°C) [Simkovic 2004]; 0.0099 mM for hydroxydecylubiquinone (recombinant enzyme, pH 7.4, 25°C) [Simkovic 2004]; 0.0163 mM for menadione (recombinant enzyme, pH 7.4, 25°C) [Simkovic 2004]; 0.0195 mM for duroquinone (recombinant enzyme, pH 7.4, 25°C) [Simkovic 2004]; 0.0265 mM for tridecylubiquinone (recombinant enzyme, pH 7.4, 25°C) [Simkovic 2004]
kcat in Homo sapiens: 21.4 s-1 for electron-transferring flavoprotein [Simkovic 2002]; 33.5 s-1 for ubiquinone-1 [Simkovic 2002]; 35.5 s-1 for ubiquinone-4 [Simkovic 2002]; 74.3 s-1 for decylubiquinone [Simkovic 2002]; 78.8 s-1 for ubiqinone-2 [Simkovic 2002]; 81.4 s-1 for semiquinone electron-transferring flavoprotein [Simkovic 2002]; 6.6 s-1 for menadione (recombinant enzyme, pH 7.4, 25°C) [Simkovic 2004]; 7.4 s-1 for pentadecylubiquinone (recombinant enzyme, pH 7.4, 25°C) [Simkovic 2004]; 18.1 s-1 for duroquinone (recombinant enzyme, pH 7.4, 25°C) [Simkovic 2004]; 31.5 s-1 for tridecylubiquinone (recombinant enzyme, pH 7.4, 25°C) [Simkovic 2004]; 34.5 s-1 for 6-isoprenylubiquinone (recombinant enzyme, pH 7.4, 25°C) [Simkovic 2004]; 54 s-1 for heptylubiquinone (recombinant enzyme, pH 7.4, 25°C) [Simkovic 2004]; 59.9 s-1 for decylubiquinone (recombinant enzyme, pH 7.4, 25°C) [Simkovic 2004]; 60.8 s-1 for bromodecylubiquinone (recombinant enzyme, pH 7.4, 25°C) [Simkovic 2004]; 61.3 s-1 for nonylubiquinone (recombinant enzyme, pH 7.4, 25°C) [Simkovic 2004]; 67 s-1 for hydroxydecylubiquinone (recombinant enzyme, pH 7.4, 25°C) [Simkovic 2004]; 68.7 s-1 for 6-bis(isoprenyl)ubiquinone (recombinant enzyme, pH 7.4, 25°C) [Simkovic 2004]
Specific activity in Homo sapiens: 0.139 µmol/min/mg (ubiquinone reduction) [Goodman 1994]; 1.3 µmol/min/mg (disproportionation of semiquinone electron-transferring flavoprotein) [Goodman 1994]; 0.21 µmol/min/mg (deletion mutant enzyme lacking 74 amino acids, disproportionation of semiquinone electron-transferring flavoprotein) [Beard 1995]; 0.33 µmol/min/mg (C561A mutant enzyme, disproportionation of semiquinone electron-transferring flavoprotein) [Beard 1995]; 0.68 µmol/min/mg (disproportionation of semiquinone electron-transferring flavoprotein) [Beard 1995]; 17.6 µmol/min/mg (recombinant enzyme, ubiquinone-1 reduction) [Simkovic 2002]
Function in Homo sapiens: malfunction (defects in human electron transfer flavoprotein or ETF-QO result in a metabolic disease known as multiple acyl-CoA dehydrogenation deficiency (MADD) or glutaric acidemia type 2. Death within the neonatal period occurs if the defects are severe) [Swanson 2011]; electron transfer flavoprotein structure analysis and FAD binding, overview [Swanson 2011]; physiological function (in the mitochondrial matrix, the oxidation of fatty acids and several amino acids including lysine, leucine, valine, and isoleucine is coupled to the main mitochondrial respiratory chain through an electron transfer pathway involving electron transfer flavoprotein, electron transfer flavoprotein ubiqunone oxidoreductase, i.e. ETF-QO, and ubiquinone. Electron transfer flavoprotein contains a flavin adenine dinucleotide cofactor FAD that accepts electrons from 10 flavoprotein dehydrogenases, and transfers them to ETF-QO in the inner mitochondrial membrane. Electrons enter ETF-QO through its [4Fe-4S]-1+21 iron-sulfur cluster, are transferred to an FAD, and finally to ubiquinone) [Swanson 2011]; malfunction (deficiency of ETF or ETFDH leads to dysfunction of acyl-CoA dehydrogenase, resulting in accumulation of long- and medium-chain fatty acids. Multiple acyl-CoA dehydrogenation deficiency (MADD) occurs due to mutations of electron transfer flavoprotein-dehydrogenase, including c.250G>A, c.380T>A, c.770A>G, c.1601C>T, and c.524G>A. Lipid storage myopathy (LSM) is a genetically heterogeneous group with variable clinical phenotypes. Late-onset multiple acyl-coenzyme A dehydrogenation deficiency (MADD) is a rather common form of LSM in China, phenotypewith neuromuscular disorders, overview) [Liu 2016]; physiological function (electron-transferring flavoprotein, ETF, mediates transfer of electrons from several mitochondrial FAD-containing dehydrogenases to the ETF:quinone oxidoreductase, ETF-QO, leading to reduction of the quinone pool of the mitochondrial respiratory chain) [Malecki 2016]; malfunction (multiple acyl-coenzyme A dehydrogenase deficiency (MADD), also known as glutaric acidemia type 2 (GA2), is a rare autosomal recessive disorder whose biochemical abnormalities result from a deficiency of one of the two electron transfer flavoproteins (ETF and ETFDH) that transfer electrons from acyl-CoA dehydrogenases to the respiratory chain. Bezafibrate (BEZ) is a hypolipidemic drug that is as an agonist of the peroxisome proliferating activator receptor, and is beneficial in Japanese children with ETFDH gene mutations exhibiting GA2. BEZ, L-carnitine, and riboflavin each show partial effectiveness and produce partial remission in a patient with GA2. The disorder affects multiple metabolic pathways involving branched amino acids, fatty acids, and tryptophan, and results in a variety of distinctive organic acids being discharged. The heterogeneous clinical features of patients with GA2 fall into three subclasses: two neonatal-onset forms (types I/ II) and a late-onset form (type III), phenotypes, overview) [Shioya 2014]
Function in Homo sapiens: physiological function (in THP-1 monocytes during acute (16 h) and chronic (72 h) hypoxia, levels of electron-transferring flavoproteins are elevated. Expression of ETFDH decreases under acute hypoxia, but increases under chronic conditions. siRNA-mediated knockdown of ETFDH lowers mitochondrial respiration under chronic hypoxia) [Fuhrmann 2019]
Localisation in Homo sapiens: mitochondrion [Goodman 1994, Simkovic 2002, Simkovic 2004, Liu 2016]; membrane [Simkovic 2004, Fielding 2008]; mitochondrial inner membrane [Swanson 2011]
Source tissue in Homo sapiens: muscle [Gempel 2007]; skeletal muscle (from thigh and limb) [Liu 2016]; HeLa cell [Malecki 2016]; THP-1 cell [Fuhrmann 2019]
Variants in Homo sapiens: C561A (mutant enzyme has no ubiquinone reductase activity) [Beard 1995]; D218N heterozygous, with a deletion on the other allele, naturally occurring mutation of gene ETF:QO in patients with glutaric acidemia type II, no antigen detected in fibroblasts [Goodman 2002]; G611E homozygous, naturally occurring mutation of gene ETF:QO in patients with glutaric acidemia type II, no antigen detected in fibroblasts [Goodman 2002]; I31T neutral naturally occurring mutation of gene ETF:QO in patients with glutaric acidemia type II, no effect on enzyme activity or expression, occurs together with other mutantions, overview [Goodman 2002]; L262F homozygous, naturally occurring mutation of gene ETF:QO in patients with glutaric acidemia type II, no antigen detected in fibroblasts [Goodman 2002]; L334P homo- or heterozygous, the latter with a deletion on the other allele, naturally occurring mutation of gene ETF:QO in patients with glutaric acidemia type II, reduced antigen detected in fibroblasts [Goodman 2002]; L334P/Q222P mutations on different alleles, naturally occurring mutations of gene ETF:QO in patients with glutaric acidemia type II [Goodman 2002]; M1T homo- and heterozygous, the latter with a deletion on the other allele, naturally occurring mutation of gene ETF:QO in patients with glutaric acidemia type II, no antigen detected in fibroblasts [Goodman 2002]; determination and analysis of diverse naturally occurring mutations of gene ETF:QO in patients with glutaric acidemia type II, phenotypic effects, overview [Goodman 2002]; P562L heterozygous, with a deletion on the other allele, naturally occurring mutation of gene ETF:QO in patients with glutaric acidemia type II, no antigen detected in fibroblasts [Goodman 2002]; R41X/L138R mutations on different alleles, naturally occurring mutations of gene ETF:QO in patients with glutaric acidemia type II [Goodman 2002]; R452K homozygous, naturally occurring mutation of gene ETF:QO in patients with glutaric acidemia type II [Goodman 2002]; S82F/D218N mutations on different alleles, naturally occurring mutations of gene ETF:QO in patients with glutaric acidemia type II, reduced antigen detected in fibroblasts [Goodman 2002]; S82P/H346R mutations on different alleles, naturally occurring mutations of gene ETF:QO in patients with glutaric acidemia type II, no antigen detected in fibroblasts [Goodman 2002]; W182X/P456L mutations on different alleles, naturally occurring mutations of gene ETF:QO in patients with glutaric acidemia type II, reduced antigen detected in fibroblasts [Goodman 2002]
Variants in Homo sapiens: Y49C heterozygous, naturally occurring mutation of gene ETF:QO in patients with glutaric acidemia type II, no antigen detected in fibroblasts [Goodman 2002]; L377P (the mutation is involved in the myopathic form of CoQ10 deficiency) [Gempel 2007]; P456L (the mutation affects most likely the catalytic activity and the stability of the tetramer) [Gempel 2007]; P483L (the mutation affects most likely the catalytic activity and the stability of the tetramer) [Gempel 2007]
Subunits in Homo sapiens: x * 67000, immunoprecipitation after in vitro translation, deduced from nucletide sequence [Goodman 1994]; x * 64000, mature enzyme, immunoblotting [Goodman 1994]; x * 64000, assumed to be a monomer in the mitochondrial membrane, immunoblot [Simkovic 2002]
Molecular weight in Homo sapiens: 64000 Da (x * 64000, mature enzyme, immunoblotting) [Goodman 1994]; 67000 Da (x * 67000, immunoprecipitation after in vitro translation, deduced from nucletide sequence) [Goodman 1994]; 64000 Da (x * 64000, assumed to be a monomer in the mitochondrial membrane, immunoblot) [Simkovic 2002]
pH optimum in Homo sapiens: 7.4 (assay at) [Simkovic 2004]; 7.2 (assay at) [Malecki 2016]
Temperature optimum in Homo sapiens: 25 °C (assay at) [Simkovic 2004]; 22 °C (assay at room temperature) [Malecki 2016]
Cloning in Homo sapiens: expression in Saccharomyces cerevisiae, the enzyme is synthesized as a 67000 Da precursor which is targeted to mitochondria and processed in a single step to a 64000 Da mature form [Goodman 1994]; deletion mutant enzyme lacking 74 amino acids among them C561, and a C561A mutant [Beard 1995]; expression in Sf9 insect cells [Simkovic 2002]; expression in insect Sf9 cells via transfection using the baculovirus system [Simkovic 2004]; gene ETF:QO, DNA and amino acid sequence determination and analysis, localization on chromosome 4q33, 13 exons [Goodman 2002]; expressed from a baculovirus vector, expressed in Sf9 cells [Fielding 2008]; recombinant expression of N-terminally His6-tagged enzyme in Escherichia coli strain BL21 CodonPlus(DE3)-RIPL [Malecki 2016]
Purification in Homo sapiens: recombinant enzyme, DEAE-Sepharose, HA-Ultrogel, Mono Q [Simkovic 2002]; recombinant enzyme from Sf9 insect cells [Simkovic 2004]; recombinant N-terminally His6-tagged enzyme from Escherichia coli strain BL21 CodonPlus(DE3)-RIPL by nickel affinity chromatography in presence of FAD [Malecki 2016]
Application in Homo sapiens: medicine (mutations in the ETFDH gene lead to a secondary myopathic form of CoQ10 deficiency and to the late-onset form of glutaric aciduria type II) [Gempel 2007]; medicine (in THP-1 monocytes during acute (16 h) and chronic (72 h) hypoxia, levels of electron-transferring flavoproteins are elevated. Expression of ETFDH decreases under acute hypoxia, but increases under chronic conditions. siRNA-mediated knockdown of ETFDH lowers mitochondrial respiration under chronic hypoxia) [Fuhrmann 2019]
Names used in Homo sapiens: electron-transfer flavoprotein-2,3-dimethoxy-5-methyl-1,4-benzoquinone oxidoreductase [Simkovic 2004]; electron-transfer flavoprotein-ubiquinone oxidoreductase [Simkovic 2004]; ETF-QO [Simkovic 2004, Fielding 2008, Swanson 2011, Malecki 2016]; ETF-ubiquinone oxidoreductase [Simkovic 2004]; electron transfer flavoprotein:ubiquinone oxidoreductase [Goodman 2002]; ETF:QO [Goodman 2002]; Electron-transferring-flavoprotein dehydrogenase [Gempel 2007]; ETFDH [Gempel 2007, Liu 2016, Shioya 2014]; electron transfer flavoprotein-ubiquinone oxidoreductase [Fielding 2008]; electron transfer flavoprotein ubiquinone oxidoreductase [Swanson 2011]; electron transfer flavoprotein dehydrogenase [Liu 2016, Shioya 2014]; ETF:quinone oxidoreductase [Malecki 2016]

Protein in Sus scrofa: studied in [Frerman 1988, Beckmenn 1985, Beckmann 1985, Johnson 1987, Ramsay 1987, Steenkamp 1988, Watmough 1991, Zhang 2006, Fielding 2008, Watmough 2010]
Reaction and mechanism in Sus scrofa: reduced electron-transferring flavoprotein + ubiquinone = electron-transferring flavoprotein + ubiquinol (electrostatic interaction between enzyme and electron-transferring flavoprotein) [Beckmann 1985]; reduced electron-transferring flavoprotein + ubiquinone = electron-transferring flavoprotein + ubiquinol (when enzyme is reduced to a two-electron reduced state, with one electron at each redox center, it is primed to reduce ubiquinone via FAD) [Zhang 2006]
Natural substrates and products in Sus scrofa: reduced electron-transferring flavoprotein + ubiquinone <=> electron-transferring flavoprotein + ubiquinol (electron transfer via flavin cofactor) [Watmough 2010]
Substrates and products in Sus scrofa: reduced electron-transferring flavoprotein + 2,3-dimethoxy-5-methyl-6-(3-methylbut-2-en)-1,4-benzoquinone -> electron-transferring flavoprotein + 2,3-dimethoxy-5-methyl-6-(3-methylbut-2-en)-1,4-benzoquinol [Frerman 1988, Watmough 1991]; semiquinone electron transferring flavoprotein + 2,3-dimethoxy-5-methyl-6-(3-methylbut-2-en)-1,4-benzoquinone -> electron-transferring flavoprotein + hydroquinone electron transferring flavoprotein + 2,3-dimethoxy-5-methyl-6-(3-methylbut-2-en)-1,4-benzoquinol [Frerman 1988, Ramsay 1987]; electron-transferring flavoprotein + hydroquinone electron transferring flavoprotein + ubiquinol <=> semiquinone electron transferring flavoprotein + ubiquinone [Beckmenn 1985]; reduced electron-transferring flavoprotein + 2,3-dimethoxy-5-methyl-6-pentyl-1,4-benzoquinone <=> electron-transferring flavoprotein + 2,3-dimethoxy-5-methyl-6-pentyl-1,4-benzoquinol [Beckmenn 1985]; reduced electron-transferring flavoprotein + nitro blue tetrazolium -> electron transferring-flavoprotein + reduced nitro blue tetrazolium [Beckmenn 1985]; semiquinone electron transferring flavoprotein + 2,3-dimethoxy-5-methyl-6-(3-methylbut-2-en)-1,4-benzoquinone <=> electron-transferring flavoprotein + hydroquinone electron transferring flavoprotein + 2,3-dimethoxy-5-methyl-6-(3-methylbut-2-en)-1,4-benzoquinol (disproportion and comproportion with ubiqinone-1 as the terminal oxidant) [Beckmenn 1985]; semiquinone electron transferring flavoprotein + ubiquinone <=> electron-transferring flavoprotein + hydroquinone electron transferring flavoprotein + ubiquinol [Beckmenn 1985]; reduced electron-transferring flavoprotein + 6-(10-bromodecyl)ubiquinone -> electron-transferring flavoprotein + 6-(10-bromodecyl)ubiquinol [Watmough 1991]; reduced electron-transferring flavoprotein + 6-(10-hydroxydecyl)ubiquinone -> electron-transferring flavoprotein + 6-(10-hydroxydecyl)ubiquinol [Watmough 1991]; reduced electron-transferring flavoprotein + 6-heptylubiquinone -> electron-transferring flavoprotein + 6-heptylubiquinol [Watmough 1991]; reduced electron-transferring flavoprotein + 6-nonylubiquinone -> electron-transferring flavoprotein + 6-nonylubiquinol [Watmough 1991]; reduced electron-transferring flavoprotein + ubiquinone-2 -> electron-transferring flavoprotein + ubiquinol-2 [Watmough 1991, Fielding 2008]; mechanism of superoxide formation by ETF-QO, reduction potentials of redox centres, overview [Watmough 2010]
Cofactors in Sus scrofa: FAD [Zhang 2006]; FAD (contains one equivalent of FAD) [Fielding 2008]; FAD (the flavin serves as the immediate reductant of ubiquinone) [Watmough 2010]
Metals and ions in Sus scrofa: Fe2+/Fe3+ (enzyme contains a single 4Fe-1S cluster per subunit and flavin) [Beckmenn 1985]; Fe2+/Fe3+ (enzyme contains one ferredoxin-type 4Fe-4S1+,2+ cluster. The cluster is diamagnetic in the isolated oxidized enzyme, and becomes paramagnetic if enzymatically or dithionite reduced. The enzyme accepts a maximum of 2 electrons from electron-transferring flavoprotein whereas it can be reduced by 3 electrons with dithionite or photochemically) [Johnson 1987]; Iron (4Fe-4S center) [Zhang 2006]; 4Fe-4S centre (contains a single [4Fe-4S]2+,1+ cluster) [Fielding 2008]; Fe2+ (a [4Fe-4S]+1+2 cluster) [Watmough 2010]
Inhibitors (-) in Sus scrofa: N-ethylmaleimide (inhibitory to thiolated enzyme, no inhibition of unmodified enzyme) [Steenkamp 1988]; N-Succinimidyl 3-(2-pyridyldithio)propionate (partial inactivation) [Steenkamp 1988]
KM in Sus scrofa: 6900 mM for ubiquinone-1 [Frerman 1988, Ramsay 1987]; 0.00031 mM for hydroquinone electron-transferring flavoprotein [Beckmenn 1985]; 0.00032 mM for electron-transferring flavoprotein [Beckmenn 1985]; 0.0077 mM for semiquinone electron-transferring flavoprotein [Beckmenn 1985]; 0.0002 mM for electron-transferring flavoprotein (comproportionation at about pH 7.0) [Beckmann 1985]; 0.0005 mM for electron-transferring flavoprotein (comproportionation at about pH 9.0) [Beckmann 1985]; 0.0042 mM for electron-transferring flavoprotein (comproportionation at pH 7.4, acetylated enzyme) [Beckmann 1985]; 0.00197 mM for electron-transferring flavoprotein [Ramsay 1987]; 0.0571 mM for ubiquinone-1 [Ramsay 1987]; 0.0016 mM for 6-nonylubiquinone [Watmough 1991]; 0.0018 mM for 6-(10-hydroxydecyl)ubiquinone [Watmough 1991]; 0.002 mM for 6-heptylubiquinone [Watmough 1991]; 0.0023 mM for ubiquinone-2 [Watmough 1991]; 0.0026 mM for 6-(10-bromodecyl)ubiquinone [Watmough 1991]; 0.0045 mM for ubiquinone-1 [Watmough 1991]; 5400 mM for electron-transferring flavoprotein [Watmough 1991]
kcat in Sus scrofa: 115 s-1 for ubiquinone-1 [Frerman 1988, Ramsay 1987]; 78 s-1 for electron-transferring flavoprotein (comproportionation of electron-transferring flavoprotein and hydroquinone electron-transferring flavoprotein) [Beckmenn 1985]; 200 s-1 for electron-transferring flavoprotein (disproportion of semiquinone electron-transferring flavoprotein) [Beckmenn 1985]; 40 s-1 for electron-transferring flavoprotein (comproportionation at about pH 7.0) [Beckmann 1985]; 120 s-1 for electron-transferring flavoprotein (comproportionation at about pH 8.5) [Beckmann 1985]; 84 s-1 for ubiquinone-1 [Watmough 1991]; 90 s-1 for electron-transferring flavoprotein [Watmough 1991]; 132 s-1 for 6-(10-hydroxydecyl)ubiquinone [Watmough 1991]; 162 s-1 for ubiquinone-2 [Watmough 1991]; 182 s-1 for 6-heptylubiquinone [Watmough 1991]; 210 s-1 for 6-(10-bromodecyl)ubiquinone [Watmough 1991]; 246 s-1 for 6-nonylubiquinone [Watmough 1991]
Specific activity in Sus scrofa: 0.093 µmol/min/mg [Beckmenn 1985]; 28.6 µmol/min/mg (octanoyl-CoA:ubiquinone-1 assay) [Watmough 1991]
Function in Sus scrofa: malfunction (enzyme deficiency can cause multiple acyl-CoA dehydrogenase deficiency, MADD. The inability to oxidize fatty acids prevents the synthesis of ketone bodies, an essential alternate energy source for the heart. Affected individuals frequently die in early infancy with a severe, frequently fatal, metabolic acidosis that is often accompanied by a stress-induced hypertrophic cardiomyopathy and lipid accumulation in the heart, and secondary carnitine deficiency) [Watmough 2010]; the enzyme is a component of the mitochondrial respiratory chain that together with electron transfer flavoprotein (ETF) forms a short pathway that transfers electrons from 11 different mitochondrial flavoprotein dehydrogenases to the ubiquinone pool, ETF:QO enzyme structure and its quinone binding site, domain organisation, overview [Watmough 2010]
Localisation in Sus scrofa: mitochondrion [Beckmenn 1985, Johnson 1987, Steenkamp 1988, Watmough 1991]; mitochondrion (inner mitochondrial membrane) [Zhang 2006]; membrane [Fielding 2008]; mitochondrial inner membrane (bound to via ubiquinone binding domain, overview) [Watmough 2010]
Source tissue in Sus scrofa: liver [Beckmenn 1985, Beckmann 1985, Johnson 1987, Steenkamp 1988, Watmough 1991, Fielding 2008, Watmough 2010]; kidney [Watmough 2010]
Subunits in Sus scrofa: x * 69000, SDS-PAGE [Beckmenn 1985]
Molecular weight in Sus scrofa: 69000 Da (x * 69000, SDS-PAGE) [Beckmenn 1985]
pH optimum in Sus scrofa: 7 [Ramsay 1987]
pH stability in Sus scrofa: 6-10 (no loss in activity after 1 h between pH 7.0 and pH 9.0, 19% loss of activity after 1 h at pH 6.0 or pH 10.0, complete loss of activity at pH 5.5) [Ramsay 1987]
Storage in Sus scrofa: -70°C, 1-2 mg/ml protein, 20% glycerol, several months, no loss in activity [Beckmenn 1985]
Crystal structure in Sus scrofa: with and without substrate ubiquinone. Molecule forms a single structural domain binding FAD, the 4Fe-4S cluster and ubiquinone in three functional regions that are closely packed and share structural elements [Zhang 2006]; crystal structure analysis [Watmough 2010]
Purification in Sus scrofa: submitochondrial particles, cholate extract, ammonium sulfate, DEAE-Bio gel, hydroxyapatite [Beckmenn 1985]
Names used in Sus scrofa: electron transfer flavoprotein-ubiquinone oxidoreductase [Fielding 2008]; ETF-QO [Fielding 2008, Watmough 2010]; electron transfer flavoprotein: ubiquinone oxidoreductase [Watmough 2010]; electron transfer flavoprotein:ubiquinone oxidoreductase [Watmough 2010]

References:
[Frerman 1988] Frerman, F.E. Acyl-CoA dehydrogenases, electron transfer flavoprotein and electron transfer flavoprotein dehydrogenase (1988), Biochem. Soc. Trans., 16, 416-418.
[Beckmenn 1985] Beckmenn, J.D.; Frerman, F.E. Electron-transfer flavoprotein-ubiquinone oxidoreductase from pig liver: purification and molecular, redox, and catalytic properties (1985), Biochemistry, 24, 3913-3921.
[Beckmann 1985] Beckmann, J.D.; Frerman, F.E. Reaction of electron.transfer flavoprotein with electron-transfer flavoprotein-ubiquinone oxidoreductase (1985), Biochemistry, 24, 3922-3925.
[Johnson 1987] Johnson, M.K.; Morningstar, J.E.; Oliver, M.; Frerman, F.E. Electron paramagnetic resonance and magnetic circular dichroism studies of electron-transfer flavoprotein-ubiquinone oxidoreductase from pig liver (1987), FEBS Lett., 226, 129-133.
[Ramsay 1987] Ramsay, R.R.; Steenkamp, D.J.; Husain, M. Reactions of electron-transfer flavoprotein and electron-transfer flavoprotein:ubiquinone oxidoreductase (1987), biochem. J., 241, 883-892.
[Steenkamp 1988] Steenkamp, D.J. Cross-linking of the electron-transfer flavoprotein to electron-transfer flavoprotein-ubiquinone oxidoreductase with heterobifunctional reagents (1988), Biochem. J., 255, 869-876.
[Watmough 1991] Watmough, N.J.; Loehr, J.P.; Drake, S.K.; Frerman, F.E. Tryptophan fluorescence in electron-transfer flavoprotein:ubiquinone oxidoreductase: fluorescence quenching by a brominated pseudosubstrate (1991), Biochemistry, 30, 1317-1323.
[Goodman 1994] Goodman, S.I.; Axtell, K.M.; Bindoff, L.A.; Beard, S.E.; Gill, R.E.; Frerman, F.E. Molecular cloning and expression of a cDNA encoding human electron transfer flavoprotein-ubiquinone oxidoreductase (1994), Eur. J. Biochem., 219, 277-286.
[Beard 1995] Beard, S.E.; Doodman, S.I.; Bemelen, K.; Frerman, F.E. Characterization of mutation that abolishes quinone reduction by electron transfer flavoprotein-ubiquinone oxidoreductase (1995), Hum. Mol. Genet., 4, 157-161.
[Dwyer 1999] Dwyer, T.M.; Mortl, S.; Kemter, K.; Bacher, A.; Fauqu, A.; Frerman, F.E. The intraflavin hydrogen bond in human electron transfer flavoprotein modulates redox potentials and may participate in electron transfer (1999), Biochemistry, 38, 9735-9745.
[Spector 1999] Spector, E.B.; Seltzer, W.K.; Goodman, S.I. Assignment of electron transfer flavoprotein-ubiquinone oxidoreductase (ETF-QO) to human chromosome 4q33 by fluorescence in situ hybridization and somatic cell hybridization (1999), Mol. Genet. Metab., 67, 364-367.
[Simkovic 2002] Simkovic, M.; Degala, G.D.; Eaton, S.S.; Frerman, F.E. Expression of human electron transfer flavoprotein-ubiquinone oxidoreductase from baculovirus vector: kinetic and spectral characterization of the human protein (2002), Biochem. J., 364, 659-667.
[Simkovic 2004] Simkovic, M.; Frerman, F.E. Alternative quinone substrates and inhibitors of human electron-transfer flavoprotein-ubiquinone oxidoreductase (2004), Biochem. J., 378, 633-640.
[Goodman 2002] Goodman, S.I.; Binard, R.J.; Woontner, M.R.; Frerman, F.E. Glutaric acidemia type II: gene structure and mutations of the electron transfer flavoprotein:ubiquinone oxidoreductase (ETF:QO) gene (2002), Mol. Genet. Metab., 77, 86-90.
[Zhang 2006] Zhang, J.; Frerman, F.E.; Kim, J.J. Structure of electron transfer flavoprotein-ubiquinone oxidoreductase and electron transfer to the mitochondrial ubiquinone pool (2006), Proc. Natl. Acad. Sci. USA, 103, 16212-16217.
[Gempel 2007] Gempel, K.; Topaloglu, H.; Talim, B.; Schneiderat, P.; Schoser, B.G.; Hans, V.H.; Palmafy, B.; Kale, G.; Tokatli, A.; Quinzii, C.; Hirano, M.; Naini, A.; DiMauro, S.; Prokisch, H.; Lochmueller, H.; Horvath, R. The myopathic form of coenzyme Q10 deficiency is caused by mutations in the electron-transferring-flavoprotein dehydrogenase (ETFDH) gene (2007), Brain, 130, 2037-2044.
[Fielding 2008] Fielding, A.J.; Usselman, R.J.; Watmough, N.; Simkovic, M.; Frerman, F.E.; Eaton, G.R.; Eaton, S.S. Electron spin relaxation enhancement measurements of interspin distances in human, porcine, and Rhodobacter electron transfer flavoprotein-ubiquinone oxidoreductase (ETF-QO) (2008), J. Magn. Reson., 190, 222-232.
[Watmough 2010] Watmough, N.J.; Frerman, F.E. The electron transfer flavoprotein: ubiquinone oxidoreductases (2010), Biochim. Biophys. Acta, 1797, 1910-1916.
[Rodrigues 2012] Rodrigues, J.V.; Gomes, C.M. Mechanism of superoxide and hydrogen peroxide generation by human electron-transfer flavoprotein and pathological variants (2012), Free Radic. Biol. Med., 53, 12-19.
[Swanson 2011] Swanson, M.A.; Kathirvelu, V.; Majtan, T.; Frerman, F.E.; Eaton, G.R.; Eaton, S.S. Electron transfer flavoprotein domain II orientation monitored using double electron-electron resonance between an enzymatically reduced, native FAD cofactor, and spin labels (2011), Protein Sci., 20, 610-620.
[Liu 2016] Liu, X.Y.; Jin, M.; Wang, Z.Q.; Wang, D.N.; He, J.J.; Lin, M.T.; Fu, H.X.; Wang, N. Skeletal muscle magnetic resonance imaging of the lower limbs in late-onset lipid storage myopathy with electron transfer flavoprotein dehydrogenase gene mutations (2016), Chin. Med. Sci., 129, 1425-1431 .
[Malecki 2016] Malecki, J.; Dahl, H.A.; Moen, A.; Davydova, E.; Falnes, P.O. The METTL20 homologue from Agrobacterium tumefaciens is a dual specificity protein-lysine methyltransferase that targets ribosomal protein L7/L12 and the beta subunit of electron transfer flavoprotein (ETFbeta) (2016), J. Biol. Chem., 291, 9581-9595 .
[Shioya 2014] Shioya, A.; Takuma, H.; Yamaguchi, S.; Ishii, A.; Hiroki, M.; Fukuda, T.; Sugie, H.; Shigematsu, Y.; Tamaoka, A. Amelioration of acylcarnitine profile using bezafibrate and riboflavin in a case of adult-onset glutaric acidemia type 2 with novel mutations of the electron transfer flavoprotein dehydrogenase (ETFDH) gene (2014), J. Neurol. Sci., 346, 350-352 .
[Fuhrmann 2019] Fuhrmann, D.C.; Olesch, C.; Kurrle, N.; Schnuetgen, F.; Zukunft, S.; Fleming, I.; Bruene, B. Chronic hypoxia enhances beta-oxidation-dependent electron transport via electron transferring flavoproteins (2019), Cells, 8, 172 .